Organism: Homo sapiens

Regulation collected from pathway and interaction resources:
- COL4A1 (Collagen alpha-1(IV) chain) acts on [this gene product] [CellChatDB, CellPhoneDB, ICELLNET; PMID 31462748, 25118328, 28968187]
- COL4A2 (Collagen alpha-2(IV) chain) acts on [this gene product] [CellChatDB, CellPhoneDB, ICELLNET; PMID 31462748, 25118328, 28968187]
- COL4A3 (Collagen alpha-3(IV) chain) acts on [this gene product] [CellChatDB, CellPhoneDB, ICELLNET; PMID 31462748, 25118328, 28968187]
- COL4A4 (Collagen alpha-4(IV) chain) acts on [this gene product] [CellChatDB, CellPhoneDB, ICELLNET; PMID 31462748, 25118328, 28968187]
- COL4A5 (Collagen alpha-5(IV) chain) acts on [this gene product] [CellChatDB, CellPhoneDB, ICELLNET; PMID 31462748, 25118328, 28968187]
- COL4A6 (Collagen alpha-6(IV) chain) acts on [this gene product] [CellChatDB, CellPhoneDB, ICELLNET; PMID 31462748, 25118328, 28968187]
- LAMA2 (Laminin subunit alpha-2) acts on [this gene product] [CellChatDB, CellPhoneDB, ICELLNET; PMID 31462748, 25695270, 28968187]
- PRNP (Major prion protein) acts on [this gene product] [CellChatDB, CellPhoneDB, ICELLNET; PMID 31462748, 27501152, 28968187]
- PRNP (Alternative prion protein) acts on [this gene product] [CellChatDB, CellPhoneDB, ICELLNET; PMID 31462748, 27501152, 28968187]
- FOXP3 (Forkhead box protein P3) regulates transcription of [this gene product] [HTRIdb; PMID 20554955]

Intercellular roles and location: adhesion, cell surface, extracellular, intracellular, matrix adhesion, plasma membrane, plasma membrane transmembrane, receptor, transmembrane
NetPath pathways: Thymic stromal lymphopoietin (TSLP)

Target: ADGRG6
Identifier: Q86SQ4
Protein name: Adhesion G protein-coupled receptor G6